RHEA:52360: 11-oxo-(5Z,8Z,12E,14Z)-eicosatetraenoate + ATP + CoA = 11-oxo-(5Z,8Z,12E,14Z)-eicosatetraenoyl-CoA + AMP + diphosphate

Left side:
- 11-oxo-(5Z,8Z,12E,14Z)-eicosatetraenoate [11-oxo-ETE(1−)]: CHEBI:90697; formula C20H29O3, charge -1; SMILES CCCCC/C=C\C=C\C(=O)C/C=C\C/C=C\CCCC(=O)[O-]
- ATP [ATP(4−)]: CHEBI:30616; formula C10H12N5O13P3, charge -4; SMILES Nc1ncnc2c1ncn2[C@@H]1O[C@H](COP(=O)([O-])OP(=O)([O-])OP(=O)([O-])[O-])[C@@H](O)[C@H]1O
- CoA [coenzyme A(4−)]: CHEBI:57287; formula C21H32N7O16P3S, charge -4; SMILES CC(C)(COP(=O)([O-])OP(=O)([O-])OC[C@H]1O[C@@H](n2cnc3c(N)ncnc32)[C@H](O)[C@@H]1OP(=O)([O-])[O-])[C@@H](O)C(=O)NCCC(=O)NCCS
Right side:
- 11-oxo-(5Z,8Z,12E,14Z)-eicosatetraenoyl-CoA [11-oxo-ETE-CoA(4−)]: CHEBI:136577; formula C41H60N7O18P3S, charge -4; SMILES CCCCC/C=C\C=C\C(=O)C/C=C\C/C=C\CCCC(=O)SCCNC(=O)CCNC(=O)[C@H](O)C(C)(C)COP(=O)([O-])OP(=O)([O-])OC[C@H]1O[C@@H](n2cnc3c(N)ncnc32)[C@H](O)[C@@H]1OP(=O)([O-])[O-]
- AMP [adenosine 5'-monophosphate(2−)]: CHEBI:456215; formula C10H12N5O7P, charge -2; SMILES Nc1ncnc2c1ncn2[C@@H]1O[C@H](COP(=O)([O-])[O-])[C@@H](O)[C@H]1O
- diphosphate [diphosphate(3−)]: CHEBI:33019; formula HO7P2, charge -3; SMILES O=P([O-])([O-])OP(=O)([O-])O
Reaction SMILES (left to right): CCCCC/C=C\C=C\C(=O)C/C=C\C/C=C\CCCC(=O)[O-].NC1=NC=NC2=C1N=CN2[C@@H]1O[C@H](COP(=O)([O-])OP(=O)([O-])OP(=O)([O-])[O-])[C@@H](O)[C@H]1O.CC(C)(COP(=O)([O-])OP(=O)([O-])OC[C@H]1O[C@@H](N2C=NC3=C2N=CN=C3N)[C@H](O)[C@@H]1OP(=O)([O-])[O-])[C@@H](O)C(=O)NCCC(=O)NCCS>>CCCCC/C=C\C=C\C(=O)C/C=C\C/C=C\CCCC(=O)SCCNC(=O)CCNC(=O)[C@H](O)C(C)(C)COP(=O)([O-])OP(=O)([O-])OC[C@H]1O[C@@H](N2C=NC3=C2N=CN=C3N)[C@H](O)[C@@H]1OP(=O)([O-])[O-].NC1=NC=NC2=C1N=CN2[C@@H]1O[C@H](COP(=O)([O-])[O-])[C@@H](O)[C@H]1O.O=P([O-])([O-])OP(=O)([O-])O
Status: approved, chemically balanced.

Literature: PMID:28238887
